Reaction: NAD+ + H2O + 5-Hydroxyindoleacetaldehyde <-> NADH + H+ + 5-Hydroxyindoleacetate (SABIO-RK)
Pathways: Metabolic pathways; Tryptophan metabolism
KEGG Reaction: R04903
MetaNetX Reaction: MNXR149018
Rhea Reaction: 31215
MetaCyc Reaction: RXN-10780

Homo sapiens: aldehyde dehydrogenase (NAD+) (EC 1.2.1.3), ALDH2 (P05091). Source: Human aldehyde dehydrogenase: kinetic identification of the isozyme for which biogenic aldehydes and acetaldehyde compete (PMID 3526948).
  5-Hydroxyindoleacetaldehyde + H2O + NAD+ => NADH + 5-Hydroxyindoleacetate + H+; tissue liver; rate law Michaelis-Menten; pH 7, 25 °C; concentration(NAD+) 0.0005 M, Km(5-Hydroxyindoleacetaldehyde) 8e-07 M, Vmax 3.5e-06 mol s^-1 g^-1
Homo sapiens: aldehyde dehydrogenase (NAD+) (EC 1.2.1.3), ADH1A (P07327). Source: Human aldehyde dehydrogenase: kinetic identification of the isozyme for which biogenic aldehydes and acetaldehyde compete (PMID 3526948).
  NAD+ + 5-Hydroxyindoleacetaldehyde + H2O => NADH + H+ + 5-Hydroxyindoleacetate; tissue liver; rate law Michaelis-Menten; pH 7, 25 °C; concentration(NAD+) 0.0005 M, Vmax 3.667e-06 mol s^-1 g^-1, Km(5-Hydroxyindoleacetaldehyde) 2.4e-06 M